GAPDHP44 (Homo sapiens): relations recorded in Comparative Toxicogenomics Database

GAPDHP44 is affected by N-methyl-4-phenylpyridinium [PMID 24810058]; S-(1,2-dichlorovinyl)-L-cysteine [PMID 35811015]; lipopolysaccharide [PMID 35811015].